Curated chemical-gene interactions, Comparative Toxicogenomics Database
Organism: Eisenia fetida

Interactions in context:
- CAT protein results in increased metabolism of the compound (PMID 22341400)
- phenanthrene promotes the reaction [CAT protein results in increased metabolism of the compound] (PMID 22341400)
- pyrene promotes the reaction [CAT protein results in increased metabolism of the compound] (PMID 22341400)

Compound: Hydrogen Peroxide (MeSH D006861)
